MNXR180120: TR_met1066_c_r

Reaction: Protein C-terminal S-farnesyl-L-cysteine (MNXM726295) [side 1] = Protein C-terminal S-farnesyl-L-cysteine (MNXM726295) [side 2]
Mass and charge balanced. Transport between compartments.
Compounds:
- Protein C-terminal S-farnesyl-L-cysteine (MNXM726295; seedM:cpd12562)

The same reaction in each source database:
- ModelSEED rxn32217 (TR_met1066_c_r): Protein C-terminal S-farnesyl-L-cysteine [inside] = Protein C-terminal S-farnesyl-L-cysteine [outside]
